hsa-miR-8071
Homo sapiens, miRTarBase

Content: experimentally tested microRNA to target interactions; genes are those of the organism named

Weak evidence from HITS-CLIP, PMID 19536157 (2):
TP53 INF2

Weak evidence from HITS-CLIP, PMID 23313552 (3):
MRPL10, STEEP1, TNFRSF13C

Weak evidence from HITS-CLIP, PMID 23824327 (5):
- CAPN7 (calpain 7)
- MRM3 (mitochondrial rRNA methyltransferase 3)
- POLR3D (RNA polymerase III subunit D)
- PPM1L (protein phosphatase, Mg2+/Mn2+ dependent 1L)
- ZNF284 (zinc finger protein 284)

Weak evidence from HITS-CLIP, PMID 24906430 (1):
- ZNF529 (zinc finger protein 529)

Weak evidence from HITS-CLIP, PMID 27418678 (2):
- IFFO2 (intermediate filament family orphan 2)
- PCNP (PEST proteolytic signal containing nuclear protein)

Weak evidence from PAR-CLIP, PMID 20371350 (7):
PODXL, MTF2, DIPK2B, PEDS1, SCOC, PEDS1-UBE2V1, UBE2V1

Weak evidence from PAR-CLIP, PMID 21572407 (2):
CLIC4, RPL10

Weak evidence from PAR-CLIP, PMID 22012620 (3):
EMP2 ZNF853 PPP6R1

Weak evidence from PAR-CLIP, PMID 22291592 (1):
DESI1

Weak evidence from PAR-CLIP, PMID 23446348 (4):
- CBX6 (chromobox 6)
- DNAJC24 (DnaJ heat shock protein family (Hsp40) member C24)
- DYRK1A (dual specificity tyrosine phosphorylation regulated kinase 1A)
- MTHFD2 (methylenetetrahydrofolate dehydrogenase (NADP+ dependent) 2, methenyltetrahydrofolate cyclohydrolase)

Weak evidence from PAR-CLIP, PMID 23592263 (27):
BUB3 GPRC5A TEDDM1 ECSIT KLF16 GPIHBP1 XPO4 GPX7 FAM217B MKLN1 NRXN3 TRMT6 PACSIN1 PEG10 RTN4RL2 SUMO2 TXNIP TAOK1 TSR1 LRP10 NOC2L CDK2 KLHL21 LTBP2 SESTD1
SNAPIN IGF1R

Weak evidence from PAR-CLIP, PMID 24398324 (2):
RAB25, USH1G

Weak evidence from PAR-CLIP, PMID 26701625 (21):
- ANXA6 (annexin A6)
- TNPO2 (transportin 2)
- REXO1 (RNA exonuclease 1 homolog)
- YARS1 (tyrosyl-tRNA synthetase 1)
- STUM (stum, mechanosensory transduction mediator homolog)
- LUZP1 (leucine zipper protein 1)
- ZNF609 (zinc finger protein 609)
- PPP2R1A (protein phosphatase 2 scaffold subunit Aalpha)
- ADGRE5 (adhesion G protein-coupled receptor E5)
- GALNT10 (polypeptide N-acetylgalactosaminyltransferase 10)
- ZNF251 (zinc finger protein 251)
- NPLOC4 (NPL4 homolog, ubiquitin recognition factor)
- PTMA (prothymosin alpha)
- WDR45B (WD repeat domain 45B)
- MYH14 (myosin heavy chain 14)
- SIRPA (signal regulatory protein alpha)
- TIMP1 (TIMP metallopeptidase inhibitor 1)
- MSI2 (musashi RNA binding protein 2)
- BCL2L1 (BCL2 like 1)
- HNRNPUL1 (heterogeneous nuclear ribonucleoprotein U like 1)
- PLXNB1 (plexin B1)

Weak evidence from PAR-CLIP, PMID 27292025 (7):
ASAP1, BMP8A, DUSP9, ERGIC1, SLC10A3, TMEM184B, VDR
